Text mining of the figure suggests these Homo sapiens genes: TLR4, ATF3, TRAF6

Caption: Schematic illustration of the molecular mechanisms underlying the role of mTOR/p70S6K/HIF-1α signaling pathway in the regulation of TLR4 inflammatory signaling and TH17 cells in liver IRI
Paper: Loss of ATF3 exacerbates liver damage through the activation of mTOR/p70S6K/ HIF-1α signaling pathway in liver inflammatory injury. Qiang Zhu, et al. Cell Death Dis. 2018 Sep;9(9):910. PMC6125320, F7
Pathway figure: The molecular mechanisms underlying the role of mTOR/p70S6K/HIF-1A signaling pathway in the regulation of TLR4 inflammatory signaling and TH17 cells in liver IRI
